L-lysine biosynthesis via DAP pathway in Wolbachia pipientis subsp. Culex pipiens (strain wPip)

Class: Amino-acid biosynthesis

Sub-pathway: (S)-tetrahydrodipicolinate from L-aspartate
Step 3 of 4: 4-hydroxy-tetrahydrodipicolinate synthase, gene dapA (WP0816), UniProt B3CM06, EC 4.3.3.7
  L-aspartate 4-semialdehyde + pyruvate = (2S,4S)-4-hydroxy-2,3,4,5-tetrahydrodipicolinate + H2O + H(+) [RHEA:34171]
  Location: Cytoplasm
  Evidence for the pathway: by sequence model
Step 4 of 4: 4-hydroxy-tetrahydrodipicolinate reductase, gene dapB (WP0108), UniProt B3CN84, EC 1.17.1.8
  (S)-2,3,4,5-tetrahydrodipicolinate + NAD(+) + H2O = (2S,4S)-4-hydroxy-2,3,4,5-tetrahydrodipicolinate + NADH + H(+) [RHEA:35323]
  (S)-2,3,4,5-tetrahydrodipicolinate + NADP(+) + H2O = (2S,4S)-4-hydroxy-2,3,4,5-tetrahydrodipicolinate + NADPH + H(+) [RHEA:35331]
  Location: Cytoplasm
  Evidence for the pathway: by sequence model

Sub-pathway: LL-2,6-diaminopimelate from (S)-tetrahydrodipicolinate (succinylase route)
Step 3 of 3: Succinyl-diaminopimelate desuccinylase, gene dapE (WP0691), UniProt B3CLN1, EC 3.5.1.18
  N-succinyl-(2S,6S)-2,6-diaminopimelate + H2O = (2S,6S)-2,6-diaminopimelate + succinate [RHEA:22608]
  Cofactors: Zn(2+), Co(2+)
  Evidence for the pathway: by sequence model
